Curated chemical-gene interactions, Comparative Toxicogenomics Database
Organism: organism not stated

The compound results in decreased activity of protein:
- XDH (PMID 2632045)

Compound: licochalcone A (MeSH C070840)
